Shbg
Organism: Mus musculus
Protein name: Sex hormone-binding globulin

Receptors in cell-cell communication lists:
1. Cldn4 (Claudin-4): listed by Baccin 2020, Cain 2020, LIANA mouse consensus, OmniPath ligrecextra, Skelly 2018; secreted ligand; curators' verdict: not expressed; PMID 15862967
2. Slc37a1 (Glucose-6-phosphate exchanger SLC37A1): listed by Baccin 2020, Cain 2020, LIANA mouse consensus, OmniPath ligrecextra, Skelly 2018; secreted ligand; curators' verdict: not expressed; PMID 15862967
3. Cd177 (CD177 antigen): listed by Baccin 2020, Cain 2020, Skelly 2018; secreted ligand; curators' verdict: not expressed; PMID 15862967
4. Gprc6a (G protein-coupled receptor family C group 6 member A): listed by CellTalkDB, ConnectomeDB2025, LIANA mouse consensus; inferred from the human pair; PMID 31857654, 27673554